Evaluating the potential of IL-27 as a novel therapeutic agent in HIV-1 infection
Evaluating the potential of IL-27 as a novel therapeutic agent in HIV-1 infection. Sanjay Swaminathan, et al. Cytokine Growth Factor Rev. ;24(6):10.1016/j.cytogfr.2013.07.001. PMC3851681, F1

The IL-12 family consists of four members: IL-12, IL-23, IL-27 and IL-35. They consist of various heterodimers of shared α-chains and β-chains as shown. The receptors for the IL-12 family of cytokines are also heterodimers of molecules shared amongst the family members as illustrated. Cytokine signaling occurs through the JAK/STAT pathway.

Possible Homo sapiens genes, matched automatically to the figure's text: EBI3, IL12RB2, IL12RB1, IL23R
